1-deoxy-D-xylulose 5-phosphate biosynthesis in Maricaulis maris (strain MCS10) (Caulobacter maris)

Class: Metabolic intermediate biosynthesis

Sub-pathway: 1-deoxy-D-xylulose 5-phosphate from D-glyceraldehyde 3-phosphate and pyruvate
Step 1 of 1: 1-deoxy-D-xylulose-5-phosphate synthase, gene dxs (Mmar10_0849), UniProt Q0ARE5, EC 2.2.1.7
  D-glyceraldehyde 3-phosphate + pyruvate + H(+) = 1-deoxy-D-xylulose 5-phosphate + CO2 [RHEA:12605]
  Cofactors: Mg(2+), thiamine diphosphate
  Function: Catalyzes the acyloin condensation reaction between C atoms 2 and 3 of pyruvate and glyceraldehyde 3-phosphate to yield 1-deoxy-D-xylulose-5-phosphate (DXP).
  Evidence for the pathway: by sequence model
